Pathway figure: Investigation on Metabolites in Structural Diversity from the Deep-Sea Sediment-Derived Bacterium Agrococcus sp. SCSIO 52902 and Their Biosynthesis
Paper: Investigation on Metabolites in Structural Diversity from the Deep-Sea Sediment-Derived Bacterium Agrococcus sp. SCSIO 52902 and Their Biosynthesis. Wenping Ding, et al. Mar Drugs. 2022 Jul;20(7):431. PMC9323897, S1

Caption: Putative biosynthetic pathway of some compounds.
